MNXR130085: lactoylglutathione lyase

Reaction: p-Chloro-S-mandelylglutathione (MNXM168764) = glutathione (MNXM490899) + p-chlorophenylglyoxal (MNXM66204)
Not balanced or not checked.
Compounds:
- p-Chloro-S-mandelylglutathione (MNXM168764; sabiorkM:25909)
- glutathione (MNXM490899; chebi:57925), C10H16N3O6S, charge -1, SMILES [NH3+][C@@H](CCC(=O)N[C@@H](CS)C(=O)NCC(=O)[O-])C(=O)[O-]
- p-chlorophenylglyoxal (MNXM66204; metacycM:CPD0-2028), C8H5ClO2, charge 0, SMILES O=CC(=O)C1=CC=C(Cl)C=C1
EC numbers: 4.4.1.5 (lactoylglutathione lyase)

The same reaction in each source database:
- SABIO-RK 10833: Reduced glutathione + p-Chlorophenylglyoxal = p-Chloro-S-mandelylglutathione
